N-acetyldemethylphosphinothricin adenylate (cpd33592) in ModelSEED biochemistry

formula C16H22N6O11P2, charge -2, mass 536.331; SMILES CC(=O)N[C@@H](CC[PH](=O)[O-])C(=O)OP(=O)([O-])OC[C@H]1O[C@@H](n2cnc3c(N)ncnc32)[C@H](O)[C@@H]1O; InChIKey MRUAZLYBBXUWJU-OPYVMVOTSA-L

MetaCyc CPD-18587

Consumed in:
- PPi + N-acetyldemethylphosphinothricin adenylate => ATP + H+ + N-Adpt (rxn44823)
- ACP + N-acetyldemethylphosphinothricin adenylate <=> AMP + H+ (rxn48340)